MNXR169011: reaction in the MetaNetX namespace

Reaction: reduced [NADPH--hemoprotein reductase] + estrone + O2 = oxidized [NADPH--hemoprotein reductase] + 16alpha-hydroxyestrone + H2O
Not balanced or not checked.

The same reaction in each source database:
- Rhea 47204: estrone + reduced [NADPH--hemoprotein reductase] + O2 = 16alpha-hydroxyestrone + oxidized [NADPH--hemoprotein reductase] + H2O + H(+)
